Pathway: fatty acid biosynthesis
Organism: Ehrlichia canis (strain Jake)

Class: Lipid metabolism

Member: Beta-ketoacyl-[acyl-carrier-protein] synthase III, gene fabH (Ecaj_0574), UniProt Q3YRP7, EC 2.3.1.180
  malonyl-[ACP] + acetyl-CoA + H(+) = 3-oxobutanoyl-[ACP] + CO2 + CoA [RHEA:12080]
  Location: Cytoplasm
  Evidence for the pathway: by sequence model
